A lipid-related gene of Homo sapiens (LIPID MAPS Proteome Database).

Summary: This gene is the most terminal protein-coding gene in the pseudoautosomal (PAR) region on chromosomes X and Y. Alternate splicing results in multiple transcript variants. [provided by RefSeq, Mar 2010]
Similarity: Contains 1 PI-PLC X-box domain. {ECO
GO function: phosphoric diester hydrolase activity (IEA)
GO process: lipid metabolic process (IEA)
Domains: PLC-like phosphodiesterase, TIM beta/alpha-barrel domain; Phospholipase C, phosphatidylinositol-specific , X domain

The entry described above is PLCXD1, phosphatidylinositol-specific phospholipase C, X domain containing 1 (Homo sapiens).